Organism: Endomicrobium trichonymphae

Sub-pathway: 2-hydroxy-3-oxobutyl phosphate from D-ribulose 5-phosphate
Step 1 of 1: Riboflavin biosynthesis protein RibBA, gene ribBA (TGRD_529), UniProt B1H0I0, EC 4.1.99.12, 3.5.4.25
  D-ribulose 5-phosphate = (2S)-2-hydroxy-3-oxobutyl phosphate + formate + H(+) [RHEA:18457]
  GTP + 4 H2O = 2,5-diamino-6-hydroxy-4-(5-phosphoribosylamino)-pyrimidine + formate + 2 phosphate + 3 H(+) [RHEA:23704]
  Cofactors: Mg(2+), Mn(2+), Zn(2+)
  Evidence for the pathway: by sequence model

Sub-pathway: 5-amino-6-(D-ribitylamino)uracil from GTP
Step 1 of 4: Riboflavin biosynthesis protein RibBA, gene ribBA (TGRD_529), UniProt B1H0I0, EC 4.1.99.12, 3.5.4.25
  D-ribulose 5-phosphate = (2S)-2-hydroxy-3-oxobutyl phosphate + formate + H(+) [RHEA:18457]
  GTP + 4 H2O = 2,5-diamino-6-hydroxy-4-(5-phosphoribosylamino)-pyrimidine + formate + 2 phosphate + 3 H(+) [RHEA:23704]
  Cofactors: Mg(2+), Mn(2+), Zn(2+)
  Function: Catalyzes the conversion of D-ribulose 5-phosphate to formate and 3,4-dihydroxy-2-butanone 4-phosphate.
  Function: Catalyzes the conversion of GTP to 2,5-diamino-6-ribosylamino-4(3H)-pyrimidinone 5'-phosphate (DARP), formate and pyrophosphate.
  Evidence for the pathway: by sequence model

Sub-pathway: riboflavin from 2-hydroxy-3-oxobutyl phosphate and 5-amino-6-(D-ribitylamino)uracil
Step 1 of 2: 6,7-dimethyl-8-ribityllumazine synthase, gene ribH (TGRD_528), UniProt B1H0H9, EC 2.5.1.78
  (2S)-2-hydroxy-3-oxobutyl phosphate + 5-amino-6-(D-ribitylamino)uracil = 6,7-dimethyl-8-(1-D-ribityl)lumazine + phosphate + 2 H2O + H(+) [RHEA:26152]
  Evidence for the pathway: by sequence model

Pathway: riboflavin biosynthesis (cofactor biosynthesis) in Endomicrobium trichonymphae.
